Reaction: octanoyl-CoA + NADH + acetyl-CoA + H(+) = (2E)-decenoyl-CoA + CoA + NAD(+) + H2O
Mass and charge balanced.
Compounds:
- octanoyl-CoA (MNXM1093479; chebi:57386), C29H46N7O17P3S, charge -4, SMILES CCCCCCCC(=O)SCCNC(=O)CCNC(=O)[C@H](O)C(C)(C)COP(=O)([O-])OP(=O)([O-])OC[C@H]1O[C@@H](N2C=NC3=C2N=CN=C3N)[C@H](O)[C@@H]1OP(=O)([O-])[O-]
- NADH (MNXM10; chebi:57945), C21H27N7O14P2, charge -2, SMILES NC(=O)C1=CN([C@@H]2O[C@H](COP(=O)([O-])OP(=O)([O-])OC[C@H]3O[C@@H](N4C=NC5=C4N=CN=C5N)[C@H](O)[C@@H]3O)[C@@H](O)[C@H]2O)C=CC1
- acetyl-CoA (MNXM1104266; chebi:57288), C23H34N7O17P3S, charge -4, SMILES CC(=O)SCCNC(=O)CCNC(=O)[C@H](O)C(C)(C)COP(=O)([O-])OP(=O)([O-])OC[C@H]1O[C@@H](N2C=NC3=C2N=CN=C3N)[C@H](O)[C@@H]1OP(=O)([O-])[O-]
- H(+) (MNXM1; mnx:PROTON), H, charge 1, SMILES [H+]
- (2E)-decenoyl-CoA (MNXM1104631; chebi:61406), C31H48N7O17P3S, charge -4, SMILES CCCCCCC/C=C/C(=O)SCCNC(=O)CCNC(=O)[C@H](O)C(C)(C)COP(=O)([O-])OP(=O)([O-])OC[C@H]1O[C@@H](N2C=NC3=C2N=CN=C3N)[C@H](O)[C@@H]1OP(=O)([O-])[O-]
- CoA (MNXM727276; chebi:57287), C21H32N7O16P3S, charge -4, SMILES CC(C)(COP(=O)([O-])OP(=O)([O-])OC[C@H]1O[C@@H](N2C=NC3=C2N=CN=C3N)[C@H](O)[C@@H]1OP(=O)([O-])[O-])[C@@H](O)C(=O)NCCC(=O)NCCS
- NAD(+) (MNXM8; chebi:57540), C21H26N7O14P2, charge -1, SMILES NC(=O)C1=CC=C[N+]([C@@H]2O[C@H](COP(=O)([O-])OP(=O)([O-])OC[C@H]3O[C@@H](N4C=NC5=C4N=CN=C5N)[C@H](O)[C@@H]3O)[C@@H](O)[C@H]2O)=C1
- H2O (WATER; mnx:WATER), H2O, charge 0, SMILES [H]O[H]

The same reaction in each source database:
- BiGG: Acetyl-CoA + H+ + Nicotinamide adenine dinucleotide - reduced + Octanoyl-CoA (n-C8:0CoA) = Coenzyme A + H2O H2O + Nicotinamide adenine dinucleotide + Trans-Dec-2-enoyl-CoA
- BiGG: Acetyl-CoA + H+ + Nicotinamide adenine dinucleotide - reduced + Octanoyl-CoA (n-C8:0CoA) = Coenzyme A + Trans-Dec-2-enoyl-CoA + H2O H2O + Nicotinamide adenine dinucleotide
- VMH: Water + Nicotinamide adenine dinucleotide + Coenzyme A + trans-Dec-2-enoyl-CoA => h + Nicotinamide adenine dinucleotide - reduced + Acetyl-CoA + Octanoyl-CoA (n-C8:0CoA)
- VMH: Nicotinamide adenine dinucleotide + Coenzyme A + Water + trans-Dec-2-enoyl-CoA => h + Nicotinamide adenine dinucleotide - reduced + Acetyl-CoA + Octanoyl-CoA (n-C8:0CoA)

Names: Fatty Acid Beta Oxidation (C10:1->C8), Mitochondrial; Fatty Acid Beta Oxidation (C10:1->C8:0), Peroxisomal

Source identifiers: BiGG FAOXC101C8m, BiGG FAOXC101C8x, VMH FAOXC101C8m, VMH FAOXC101C8x
MetaNetX MNXR157316
